Benfuracarb
KEGG compound C11073

Properties:
Formula: C20H30N2O5S
Exact mass: 410.1875
Mol weight: 410.53

Classification:
Pesticides > Pesticides > Insecticides > Carbamate insecticides

Cross-references:
CAS: 82560-54-1
PubChem: 13255
ChEBI: 3014
NIKKAJI: J42.319J
